Mefenamic Acid
Oryctolagus cuniculus, Comparative Toxicogenomics Database, MeSH D008528

Interactions in context:
- Mefenamic Acid inhibits the reaction [ST1A8 protein results in increased sulfation of 6-hydroxymelatonin] (PMID 11181495)
- Mefenamic Acid inhibits the reaction [ST1A8 protein results in increased sulfation of harmol] (PMID 11181495)
- Mefenamic Acid inhibits the reaction [ST1A8 protein results in increased sulfation of naringenin] (PMID 11181495)
- Mefenamic Acid inhibits the reaction [ST1A8 protein results in increased sulfation of salicylamide] (PMID 11181495)
